# Galactitol-specific phosphotransferase enzyme IIB component (gatB, PA4484); also called EIIB-Gat, PTS system galactitol-specific EIIB component

Organism: Pseudomonas aeruginosa PAO1
Location: Cytoplasm (Potential)
General function: Involved in sugar:hydrogen symporter activity
Specific function: The phosphoenolpyruvate-dependent sugar phosphotransferase system (PTS), a major carbohydrate active -transport system, catalyzes the phosphorylation of incoming sugar substrates concomitant with their translocation across the cell membrane. This system is involved in galactitol transport

## Reactions
Protein EIIB N(pi)-phospho-L-histidine/cysteine + Sucrose => protein EIIB + sugar phosphate
Galactitol + Protein N(pi)-phospho-L-histidine <=> Galactitol 1-phosphate + Protein histidine
Protein N(pi)-phospho-L-histidine + Sugar <=> Protein histidine + Sugar phosphate
Galactitol + HPr - phosphorylated => Galactose 1-phosphate + HPr

## Pathways
Amino sugar and nucleotide sugar metabolism (pae00520); Ascorbate and aldarate metabolism (pae00053); Fructose and mannose metabolism (pae00051); Galactose metabolism (pae00052); Glycolysis / Gluconeogenesis (pae00010); Metabolic pathways (pae01100); Microbial metabolism in diverse environments (pae01120); Pentose phosphate pathway (pae00030); Starch and sucrose metabolism (pae00500)

## Metabolites
Galactitol; Galactitol 1-phosphate; Galactose 1-phosphate; Phosphoenolpyruvic acid; Pyruvic acid; Sucrose

## Gene Ontology
Function: carbohydrate transmembrane transporter activity; cation transmembrane transporter activity; cation:sugar symporter activity; ion transmembrane transporter activity; protein-N(PI)-phosphohistidine-sugar phosphotransferase activity; solute:cation symporter activity; substrate-specific transmembrane transporter activity; sugar:hydrogen symporter activity; transmembrane transporter activity; transporter activity
Process: carbohydrate transport; establishment of localization; phosphoenolpyruvate-dependent sugar phosphotransferase system; transport